Lipopolysaccharide biosynthesis in Actinobacillus pleuropneumoniae (Haemophilus pleuropneumoniae)

Class: Bacterial outer membrane biogenesis

Member: 2-dehydro-3-deoxyphosphooctonate aldolase, gene kdsA, UniProt O68662, EC 2.5.1.55
  D-arabinose 5-phosphate + phosphoenolpyruvate + H2O = 3-deoxy-alpha-D-manno-2-octulosonate-8-phosphate + phosphate [RHEA:14053]
  Location: Cytoplasm
